Pyroptotic cell death mediated by GSDMD and NINJ1 (Human).
Organism: Homo sapiens
Type: Gene Ontology causal activity model
Gene products: CASP1, GSDMD, NINJ1

Activities in causal order:
1. cysteine-type endopeptidase activity, enabled by CASP1 [direct assay: PMID 32109412]
   input: GSDMD [PMID 32109412]
   occurs in: cytosol [PMID 20197547]
   part of: protein maturation (part of positive regulation of inflammatory response) [PMID 32109412]
   directly positively regulates (+) step 3 (GSDMD phosphatidylinositol-4,5-bisphosphate binding) [direct assay: PMID 32109412]; step 2 (GSDMD phosphatidylinositol-4-phosphate binding) [direct assay: PMID 32109412]
2. phosphatidylinositol-4-phosphate binding, enabled by GSDMD [direct assay: PMID 36227980]
   occurs in: plasma membrane [PMID 36227980]
   part of: pyroptotic cell death [PMID 36227980]
   directly positively regulates (+) step 4 (GSDMD wide pore channel activity) [direct assay: PMID 36227980]
3. phosphatidylinositol-4,5-bisphosphate binding, enabled by GSDMD [direct assay: PMID 36227980]
   occurs in: plasma membrane [PMID 36227980]
   part of: pyroptotic cell death [PMID 36227980]
   directly positively regulates (+) step 4 (GSDMD wide pore channel activity) [direct assay: PMID 36227980]
4. wide pore channel activity, enabled by GSDMD [direct assay: PMID 33883744]
   occurs in: plasma membrane [PMID 33883744]
   part of: positive regulation of inflammatory response (part of pyroptotic cell death) [PMID 33883744]
   directly positively regulates (+) step 5 (NINJ1 membrane destabilizing activity) [direct assay: PMID 33883744]
5. membrane destabilizing activity, enabled by NINJ1 [direct assay: PMID 33472215, PMID 36468682, PMID 37196676, PMID 37198476]
   occurs in: plasma membrane [PMID 37198476]
   part of: pyroptotic cell death [PMID 37198476, PMID 38614101]